Curated chemical-gene interactions, Comparative Toxicogenomics Database
Organism: Sus scrofa

The compound results in increased expression of mRNA:
- CYP1A2, CYP2A19, CYP2E1 (PMID 21056093)
- CYP3A29 (PMID 22926443)

The compound results in increased expression of protein:
- CYP1A2 (PMID 21056093)

Compound: Plant Preparations (MeSH D028321)
